# rhomboid protease
EC 3.4.21.105
Class: Hydrolases > Acting on peptide bonds (peptidases) > Serine endopeptidases

## Reaction
  Cleaves type-1 transmembrane domains using a catalytic dyad composed of serine and histidine that are contributed by different transmembrane domains

## Comment
  These endopeptidases are multi-spanning membrane proteins. Their catalytic site is embedded within the membrane and they cleave type-1 transmembrane domains. A catalytic dyad is involved in proteolysis rather than a catalytic triad, as was thought previously [14]. They are important for embryo development in Drosophila melanogaster. Rhomboid is a key regulator of EGF receptor signalling and is responsible for cleaving Spitz, the main ligand of the Drosophila EGF receptor pathway. Belongs in peptidase family S54. Parasite-encoded rhomboid enzymes are also important for invasion of host cells by Toxoplasma and the malaria parasite. Rhomboids are widely conserved from bacteria to archaea to humans [9,13].

## Orthologs
  rhomboid family protease (rho1, K28366)
  rhomboid-like protein, plant (RBL, K27605): Arabidopsis RBL6, RBL10, RBL5, RBL2, RBL1, RBL4, RBL15, RBL7, RBL3
  rhomboid protease GluP (gluP, K19225)
  rhomboid protease GlpG (glpG, K02441): E. coli glpG
  rhomboid (RHO, K23461)
  rhomboid-related protein 4 (RHBDD1, RHBDL4, K09651): human RHBDD1; Arabidopsis RBL14
  rhomboid family protease (rho2, K07059)
  rhomboid-related protein 1/2/3 (RHBDL1_2_3, K02857): human RHBDL3, RHBDL2, RHBDL1
  rhomboid-like protein (PARL, PSARL, K09650): human PARL; budding yeast PCP1

## History
  EC 3.4.21.105 created 2005

## References
  Urban S and Wolfe MS. Reconstitution of intramembrane proteolysis in vitro reveals that pure rhomboid is sufficient for catalysis and specificity. Proc Natl Acad Sci U S A 102:1883-8 (2005) PMID:15684070
  Brossier F et al. A spatially localized rhomboid protease cleaves cell surface adhesins essential for invasion by Toxoplasma. Proc Natl Acad Sci U S A 102:4146-51 (2005) PMID:15753289
  Herlan M et al. Alternative topogenesis of Mgm1 and mitochondrial morphology depend on ATP and a functional import motor. J Cell Biol 165:167-73 (2004) PMID:15096522
  Pascall JC and Brown KD. Intramembrane cleavage of ephrinB3 by the human rhomboid family protease, RHBDL2. Biochem Biophys Res Commun 317:244-52 (2004) PMID:15047175
  Sik A et al. Self-regulated cleavage of the mitochondrial intramembrane-cleaving protease PARL yields Pbeta, a nuclear-targeted peptide. J Biol Chem 279:15323-9 (2004) PMID:14732705
  Urban S and Freeman M. Substrate specificity of rhomboid intramembrane proteases is governed by helix-breaking residues in the substrate transmembrane domain. Mol Cell 11:1425-34 (2003) PMID:12820957
  Herlan M et al. Processing of Mgm1 by the rhomboid-type protease Pcp1 is required for maintenance of mitochondrial morphology and of mitochondrial DNA. J Biol Chem 278:27781-8 (2003) PMID:12707284
  McQuibban GA et al. Mitochondrial membrane remodelling regulated by a conserved rhomboid protease. Nature 423:537-41 (2003) PMID:12774122
  Koonin EV et al. The rhomboids: a nearly ubiquitous family of intramembrane serine proteases that probably evolved by multiple ancient horizontal gene transfers. Genome Biol 4:R19 (2003) PMID:12620104
  Urban S and Freeman M. Intramembrane proteolysis controls diverse signalling pathways throughout evolution. Curr Opin Genet Dev 12:512-8 (2002) PMID:12200155
  Urban S et al. Conservation of intramembrane proteolytic activity and substrate specificity in prokaryotic and eukaryotic rhomboids. Curr Biol 12:1507-12 (2002) PMID:12225666
  Urban S et al. A family of Rhomboid intramembrane proteases activates all Drosophila membrane-tethered EGF ligands. EMBO J 21:4277-86 (2002) PMID:12169630
  Urban S et al. Drosophila rhomboid-1 defines a family of putative intramembrane serine proteases. Cell 107:173-82 (2001) PMID:11672525
  Lemberg MK et al. Mechanism of intramembrane proteolysis investigated with purified rhomboid proteases. EMBO J 24:464-72 (2005) PMID:15616571
  Wang Y et al. Crystal structure of a rhomboid family intramembrane protease. Nature 444:179-80 (2006) PMID:17051161
